A drug

[Properties]
  Formula: C16H15N3. HCl
  Exact mass: 285.1033
  Mol weight: 285.77

[Efficacy]
  Antiallergic, H1 receptor antagonist

[Targets]
  HRH1

[Pathways of the targets]
  Neuroactive ligand-receptor interaction (hsa04080)
  Inflammatory mediator regulation of TRP channels (hsa04750)

[Class]
  Anti-allergic agent
  DG01557  Histamine receptor antagonist
  DG01482  Histamine receptor H1 antagonist
  Dermatological agent
  DG03243  Atopic dermatitis agent

This drug is Epinastine hydrochloride (JAN).
KEGG drug D01713
Also called: Alesion (TN); Elestat (TN)

[Classification]
  Anatomical Therapeutic Chemical (ATC) classification > R RESPIRATORY SYSTEM > R06 ANTIHISTAMINES FOR SYSTEMIC USE > R06A ANTIHISTAMINES FOR SYSTEMIC USE > R06AX Other antihistamines for systemic use > R06AX24 Epinastine
  Anatomical Therapeutic Chemical (ATC) classification > S SENSORY ORGANS > S01 OPHTHALMOLOGICALS > S01G DECONGESTANTS AND ANTIALLERGICS > S01GX Other antiallergics > S01GX10 Epinastine
  USP drug classification > Ophthalmic Agents > Ophthalmic Anti-allergy Agents > Antihistamines > Epinastine
  Therapeutic category of drugs in Japan > 1  Agents affecting nervous system and sensory organs > 13  Agents affecting sensory organs > 131  Ophthalmic agents > 1319  Others
  Therapeutic category of drugs in Japan > 4  Agents affecting cellular function > 44  Allergic agents > 449  Miscellaneous > 4490  Miscellaneous
  Classification of Japanese OTC drugs > Agents for otolaryngologic use > 69 Oral medicine for nasal inflammation
  Risk category of Japanese OTC drugs > Drugs requiring guidance > New approved switch OTC drugs > Epinastine hydrochloride
  Risk category of Japanese OTC drugs > Second-class OTC drugs > Inorganic and organic chemicals > Epinastine
  Drug groups > Anti-allergic agent > DG01557  Histamine receptor antagonist > DG01482  Histamine receptor H1 antagonist > DG01116  Epinastine
  Drug groups > Dermatological agent > DG03243  Atopic dermatitis agent
  Target-based classification of drugs > G Protein-coupled receptors > Rhodopsin family > Histamine > HRH1
  New drug approvals in the USA [br08319.html] > New molecular entities and new therapeutic biological products
  New drug approvals in the USA, Europe and Japan [br08328.html] > Approval dates by FDA, EMA and PMDA
  Rx-to-OTC switch list in Japan [br08314.html]

[Comment]
  Therapeutic category: 1319 4490
  ATC code: R06AX24 S01GX10
  Chemical structure group: DG01116
  Product (DG01116): D01713<JP/US>

[Cross-references]
  CAS: 108929-04-0
  PubChem: 7848776
  ChEBI: 31533
  LigandBox: D01713
  J-GLOBAL: J439.015F
